Budesonide
Mammalia, Comparative Toxicogenomics Database, MeSH D019819

Interactions in context:
- Budesonide inhibits the reaction [Glucose promotes the reaction [Clofibrate results in increased activity of [PPARA protein binds to RXRA protein]]] (PMID 18812576)
